OptFlux repository model iAP358: Lactose Metabolism
Organism: an organism that the file does not name
2 reactions.

1. lacG
   lactose 6-phosphate → D-galactose 6-phosphate + D-glucose  (cytoplasm)

2. lacZ
   lactose → D-galactose + D-glucose  (cytoplasm)